A drug

## Properties
- Formula: C6544H10088N1744O2032S46
- Exact mass: 147088.6818
- Mol weight: 147179.66
- Type: Peptide Monoclonal antibody
- Sequence: (Heqvy chain) EVQLVESGGG LVQPGGSLRL SCSASGFTFS SFGMHWVRQA PGKGLEWVAY ISSGSSTIYY GDTVKGRFTI SRDNAKNSLF LQMSSLRAED TAVYYCAREG GYYYGRSYYT MDYWGQGTTV TVSSASTKGP SVFPLAPSSK STSGGTAALG CLVKDYFPEP VTVSWNSGAL TSGVHTFPAV LQSSGLYSLS SVVTVPSSSL GTQTYICNVN HKPSNTKVDK RVEPKSCDKT HTCPPCPAPE LLGGPSVFLF PPKPKDTLMI SRTPEVTCVV VDVSHEDPEV KFNWYVDGVE VHNAKTKPRE EQYNSTYRVV SVLTVLHQDW LNGKEYKCKV SNKALPAPIE KTISKAKGQP REPQVYTLPP SREEMTKNQV SLTCLVKGFY PSDIAVEWES NGQPENNYKT TPPVLDSDGS FFLYSKLTVD KSRWQQGNVF SCSVMHEALH NHYTQKSLSL SPGK (Light chain) DVVMTQSPLS LPVTPGAPAS ISCRSSQSIV HSNGNTYLEW YLQKPGQSPK LLIYKVSNRF SGVPDRFSGS GSGTDFTLRI SRVEAEDVGI YYCFQGSHVP PTFGPGTKLE IKRTVAAPSV FIFPPSDEQL KSGTASVVCL LNNFYPREAK VQWKVDNALQ SGNSQESVTE QDSKDSTYSL SSTLTLSKAD YEKHKVYACE VTHQGLSSPV TKSFNRGEC (Disulfide bridge: H22-H96, H151-H207, H227-L219, H233-H'233, H236-H'236, H268-H328, H374-H432, H'22-H'96, H'151-H'207, H'227-H'219, H'268-H'328, H'374-H'432, L23-L93, L139-L199, L'23-L'93, L'139-L'199)

## Efficacy
- Dementia therapeutic agent

## Diseases
- Alzheimer's disease

## Targets
- Amyloid beta

## Pathways of the targets
- Serotonergic synapse (hsa04726)
- Alzheimer disease (hsa05010)

## Networks
- Alzheimer disease (nt06460)

## Class
- Neuropsychiatric agent
- DG01968  Antidementia agent

Name of this drug: Lecanemab (USAN)
KEGG drug D11678
Also called: Lecanemab (genetical recombination) (JAN); Lecanemab-irmb; Leqembi (TN)

## Classification
- Anatomical Therapeutic Chemical (ATC) classification > N NERVOUS SYSTEM > N06 PSYCHOANALEPTICS > N06D ANTI-DEMENTIA DRUGS > N06DX Other anti-dementia drugs > N06DX04 Lecanemab
- USP drug classification > Antidementia Agents > Antidementia Agents, Other > Lecanemab
- Therapeutic category of drugs in Japan > 1  Agents affecting nervous system and sensory organs > 11  Agents affecting central nervous system > 119  Miscellaneous > 1190  Miscellaneous
- Drug groups > Neuropsychiatric agent > DG01968  Antidementia agent
- Drug classes > Neuropsychiatric agent > DG01968  Antidementia agent
- Target-based classification of drugs > Not elsewhere classified > Organismal systems > Nervous system > Amyloid beta
- New drug approvals in the USA [br08319.html] > New molecular entities and new therapeutic biological products
- New drug approvals in Europe [br08329.html] > European public assessment reports (EPAR) authorised medicine
- New drug approvals in Japan [br08318.html] > Drugs with new active ingredients
- New drug approvals in the USA, Europe and Japan [br08328.html] > Approval dates by FDA, EMA and PMDA
- Pharmacogenomic biomarkers [br08341.html] > Polymorphisms and mutations affecting drug response

## Comment
- Treatment of Alzheimer's disease
- Therapeutic category: 1190
- ATC code: N06DX04
- Product: D11678<JP/US>

## Cross-references
- CAS: 1260393-98-3
- PubChem: 405226545
